Representation of Canonical Wnt/Beta-catenin pathway
Wnt-signalling pathways and microRNAs network in carcinogenesis: experimental and bioinformatics approaches. Emenike K. Onyido, et al. Mol Cancer. 2016;15(1):56. PMC5010773, F1

a Representation of Canonical Wnt/β-catenin pathway. OFF- State: β-catenin is regulated by the destruction complex in the absence of Wnt ligands. GSK-3β and CK1 facilitates the phosphorylation of β-catenin at specific serine and threonine sites rendering it a target for proteosomal degradation by β-TRCP. As a result of this degradation, β-catenin is prevented from translocating into the nucleus prompting Groucho (co-repressor) to be bound to TCF thereby repressing gene transcription. ON- State: Once binding of Wnt ligand to Fzd and LRP5/6 co-receptors occurs, Dvl-fzd complex is formed resulting to the phosphorylation of LRP5/6 by GSK-3β and triggering the recruitment of Axin2 from the destruction complex. The disassembly of the complex promotes stabilization and accumulation of cytoplasmic β-catenin which eventually translocate to the nucleus where Groucho is dislodged and TCF is converted into a transcription factor ensuring the transcription of many genes including c-Myc, Ascl2, cyclin D1 which are essential stem cell regulators as well as mediators of proliferation and differentiation. b Schematic of Non-Canonical Wnt pathway. In the PCP pathway, Fz activates Dvl through G-proteins in the absence of LRP receptors. Subsequent activation of the Rho GTPases, Rho and Rac results to the induction of cytoskeletal changes. In the Wnt/Calcium pathway, Dvl activates protein kinase C (PKC) and the release of intracellular calcium and calcium/calmodulin-dependent protein kinase II (CaMKII) which in turn activates the release of NFAT and NFkB. NFAT and NFkB subsequently translocate into the nucleus to transcribe regulatory genes that govern cell migration. It is still unclear whether G-proteins are involved in this particular pathway. Adapted from []

Possible Homo sapiens genes, matched automatically to the figure's text: CTNNB1, APC, CA1, RHO, CCND1, MYC
Possible Mus musculus genes, matched automatically to the figure's text: pcp, Ctnnb1, Apc, Rho, Ccnd1, Myc
